Hfq Regulates Efflux Pump Expression and Purine Metabolic Pathway to Increase Trimethoprim Resistance in Aeromonas veronii
Hfq Regulates Efflux Pump Expression and Purine Metabolic Pathway to Increase Trimethoprim Resistance in Aeromonas veronii. Dan Wang, et al. Front Microbiol. 2021;12:742114. PMC8652118, F5

Metabolites of the purine metabolic pathway of Aeromonas veronii. The red font indicates the increased metabolites, and the blue color indicates the decreased metabolites. The metabolic pathway is framed by a solid line. * represents the difference between Δhfq and wild-type metabolites. * represents p < 0.05, ** represents p < 0.005, and *** represents p < 0.001.

Candidate Homo sapiens genes, from OCR of the figure and alias matching: MTG1, NT5C2, EMP2, AIR, AIRN, ATIC, IMPA1, BRAP, APRT, MFAP1, ATP8A2
